# Mediator complex 3

Organism: Homo sapiens

## Subunits
Cyclin-C (CCNC, UniProt P24863). Component of the Mediator complex, a coactivator involved in regulated gene transcription of nearly all RNA polymerase II-dependent genes. Mediator functions as a bridge to convey information from gene-specific regulatory proteins to the basal RNA polymerase II transcription machinery. Mediator is recruited to promoters by direct interactions with regulatory proteins and serves as a scaffold for the assembly of a functional preinitiation complex with RNA polymerase II and the general transcription factors. Binds to and activates cyclin-dependent kinase CDK8 that phosphorylates the CTD (C-terminal domain) of the large subunit of RNA polymerase II (RNAp II), which may inhibit the formation of a transcription initiation complex.
Cell division protein kinase 19 (CDK19, UniProt Q9BWU1), EC 2.7.11.22. ATP + a protein = ADP + a phosphoprotein
Cell division protein kinase 8 (CDK8, UniProt P49336), EC 2.7.11.22; 2.7.11.23. Component of the Mediator complex, a coactivator involved in regulated gene transcription of nearly all RNA polymerase II-dependent genes. Mediator functions as a bridge to convey information from gene-specific regulatory proteins to the basal RNA polymerase II transcription machinery. Mediator is recruited to promoters by direct interactions with regulatory proteins and serves as a scaffold for the assembly of a functional preinitiation complex with RNA polymerase II and the general transcription factors. Phosphorylates the CTD (C-terminal domain) of the large subunit of RNA polymerase II (RNAp II), which may inhibit the formation of a transcription initiation complex. Phosphorylates CCNH leading to down-regulation of the TFIIH complex and transcriptional repression. Recruited through interaction with MAML1 to hyperphosphorylate the intracellular domain of NOTCH, leading to its degradation
Mediator of RNA polymerase II transcription subunit 1 (MED1, UniProt Q15648). Component of the Mediator complex, a coactivator involved in the regulated transcription of nearly all RNA polymerase II-dependent genes. Mediator functions as a bridge to convey information from gene-specific regulatory proteins to the basal RNA polymerase II transcription machinery. Mediator is recruited to promoters by direct interactions with regulatory proteins and serves as a scaffold for the assembly of a functional preinitiation complex with RNA polymerase II and the general transcription factors.
Mediator of RNA polymerase II transcription subunit 10 (MED10, UniProt Q9BTT4). Component of the Mediator complex, a coactivator involved in the regulated transcription of nearly all RNA polymerase II-dependent genes. Mediator functions as a bridge to convey information from gene-specific regulatory proteins to the basal RNA polymerase II transcription machinery. Mediator is recruited to promoters by direct interactions with regulatory proteins and serves as a scaffold for the assembly of a functional preinitiation complex with RNA polymerase II and the general transcription factors.
Mediator of RNA polymerase II transcription subunit 11 (MED11, UniProt Q9P086). Component of the Mediator complex, a coactivator involved in the regulated transcription of nearly all RNA polymerase II-dependent genes. Mediator functions as a bridge to convey information from gene-specific regulatory proteins to the basal RNA polymerase II transcription machinery. Mediator is recruited to promoters by direct interactions with regulatory proteins and serves as a scaffold for the assembly of a functional preinitiation complex with RNA polymerase II and the general transcription factors.
Mediator of RNA polymerase II transcription subunit 12 (MED12, UniProt Q93074). Component of the Mediator complex, a coactivator involved in the regulated transcription of nearly all RNA polymerase II-dependent genes. Mediator functions as a bridge to convey information from gene-specific regulatory proteins to the basal RNA polymerase II transcription machinery. Mediator is recruited to promoters by direct interactions with regulatory proteins and serves as a scaffold for the assembly of a functional preinitiation complex with RNA polymerase II and the general transcription factors. This subunit may specifically regulate transcription of targets of the Wnt signaling pathway and SHH signaling pathway.
Mediator of RNA polymerase II transcription subunit 13 (MED13, UniProt Q9UHV7). Component of the Mediator complex, a coactivator involved in the regulated transcription of nearly all RNA polymerase II-dependent genes. Mediator functions as a bridge to convey information from gene-specific regulatory proteins to the basal RNA polymerase II transcription machinery. Mediator is recruited to promoters by direct interactions with regulatory proteins and serves as a scaffold for the assembly of a functional preinitiation complex with RNA polymerase II and the general transcription factors.
Mediator of RNA polymerase II transcription subunit 13-like (MED13L, UniProt Q71F56). Component of the Mediator complex, a coactivator involved in the regulated transcription of nearly all RNA polymerase II-dependent genes. Mediator functions as a bridge to convey information from gene-specific regulatory proteins to the basal RNA polymerase II transcription machinery. Mediator is recruited to promoters by direct interactions with regulatory proteins and serves as a scaffold for the assembly of a functional preinitiation complex with RNA polymerase II and the general transcription factors. This subunit may specifically regulate transcription of targets of the Wnt signaling pathway and SHH signaling pathway.
Mediator of RNA polymerase II transcription subunit 14 (MED14, UniProt O60244). Component of the Mediator complex, a coactivator involved in the regulated transcription of nearly all RNA polymerase II-dependent genes. Mediator functions as a bridge to convey information from gene-specific regulatory proteins to the basal RNA polymerase II transcription machinery. Mediator is recruited to promoters by direct interactions with regulatory proteins and serves as a scaffold for the assembly of a functional preinitiation complex with RNA polymerase II and the general transcription factors.
Mediator of RNA polymerase II transcription subunit 15 (MED15, UniProt Q96RN5). Component of the Mediator complex, a coactivator involved in the regulated transcription of nearly all RNA polymerase II-dependent genes. Mediator functions as a bridge to convey information from gene-specific regulatory proteins to the basal RNA polymerase II transcription machinery. Mediator is recruited to promoters by direct interactions with regulatory proteins and serves as a scaffold for the assembly of a functional preinitiation complex with RNA polymerase II and the general transcription factors. Required for cholesterol-dependent gene regulation. Positively regulates the Nodal signaling pathway.
Mediator of RNA polymerase II transcription subunit 16 (MED16, UniProt Q9Y2X0). Component of the Mediator complex, a coactivator involved in the regulated transcription of nearly all RNA polymerase II-dependent genes. Mediator functions as a bridge to convey information from gene-specific regulatory proteins to the basal RNA polymerase II transcription machinery. Mediator is recruited to promoters by direct interactions with regulatory proteins and serves as a scaffold for the assembly of a functional preinitiation complex with RNA polymerase II and the general transcription factors.
Mediator of RNA polymerase II transcription subunit 17 (MED17, UniProt Q9NVC6). Component of the Mediator complex, a coactivator involved in the regulated transcription of nearly all RNA polymerase II-dependent genes. Mediator functions as a bridge to convey information from gene-specific regulatory proteins to the basal RNA polymerase II transcription machinery. Mediator is recruited to promoters by direct interactions with regulatory proteins and serves as a scaffold for the assembly of a functional preinitiation complex with RNA polymerase II and the general transcription factors.
Mediator of RNA polymerase II transcription subunit 18 (MED18, UniProt Q9BUE0). Component of the Mediator complex, a coactivator involved in the regulated transcription of nearly all RNA polymerase II-dependent genes. Mediator functions as a bridge to convey information from gene-specific regulatory proteins to the basal RNA polymerase II transcription machinery. Mediator is recruited to promoters by direct interactions with regulatory proteins and serves as a scaffold for the assembly of a functional preinitiation complex with RNA polymerase II and the general transcription factors.
Mediator of RNA polymerase II transcription subunit 20 (MED20, UniProt Q9H944). Component of the Mediator complex, a coactivator involved in the regulated transcription of nearly all RNA polymerase II-dependent genes. Mediator functions as a bridge to convey information from gene-specific regulatory proteins to the basal RNA polymerase II transcription machinery. Mediator is recruited to promoters by direct interactions with regulatory proteins and serves as a scaffold for the assembly of a functional preinitiation complex with RNA polymerase II and the general transcription factors.
Mediator of RNA polymerase II transcription subunit 21 (MED21, UniProt Q13503). Component of the Mediator complex, a coactivator involved in the regulated transcription of nearly all RNA polymerase II-dependent genes. Mediator functions as a bridge to convey information from gene-specific regulatory proteins to the basal RNA polymerase II transcription machinery. Mediator is recruited to promoters by direct interactions with regulatory proteins and serves as a scaffold for the assembly of a functional preinitiation complex with RNA polymerase II and the general transcription factors.
Mediator of RNA polymerase II transcription subunit 22 (MED22, UniProt Q15528). Component of the Mediator complex, a coactivator involved in the regulated transcription of nearly all RNA polymerase II-dependent genes. Mediator functions as a bridge to convey information from gene-specific regulatory proteins to the basal RNA polymerase II transcription machinery. Mediator is recruited to promoters by direct interactions with regulatory proteins and serves as a scaffold for the assembly of a functional preinitiation complex with RNA polymerase II and the general transcription factors.
Mediator of RNA polymerase II transcription subunit 23 (MED23, UniProt Q9ULK4). Required for transcriptional activation subsequent to the assembly of the preinitiation complex (By similarity). Component of the Mediator complex, a coactivator involved in the regulated transcription of nearly all RNA polymerase II-dependent genes. Mediator functions as a bridge to convey information from gene-specific regulatory proteins to the basal RNA polymerase II transcription machinery. Mediator is recruited to promoters by direct interactions with regulatory proteins and serves as a scaffold for the assembly of a functional preinitiation complex with RNA polymerase II and the general transcription factors. Required for transcriptional activation by adenovirus E1A protein. Required for ELK1-dependent transcriptional activation in response to activated Ras signaling.
Mediator of RNA polymerase II transcription subunit 24 (MED24, UniProt O75448). Component of the Mediator complex, a coactivator involved in the regulated transcription of nearly all RNA polymerase II-dependent genes. Mediator functions as a bridge to convey information from gene-specific regulatory proteins to the basal RNA polymerase II transcription machinery. Mediator is recruited to promoters by direct interactions with regulatory proteins and serves as a scaffold for the assembly of a functional preinitiation complex with RNA polymerase II and the general transcription factors.
Mediator of RNA polymerase II transcription subunit 25 (MED25, UniProt Q71SY5). Component of the Mediator complex, a coactivator involved in the regulated transcription of nearly all RNA polymerase II-dependent genes. Mediator functions as a bridge to convey information from gene-specific regulatory proteins to the basal RNA polymerase II transcription machinery. Mediator is recruited to promoters by direct interactions with regulatory proteins and serves as a scaffold for the assembly of a functional preinitiation complex with RNA polymerase II and the general transcription factors. Required for RARA/RXRA-mediated transcription.
Mediator of RNA polymerase II transcription subunit 26 (MED26, UniProt O95402). Component of the Mediator complex, a coactivator involved in the regulated transcription of nearly all RNA polymerase II-dependent genes. Mediator functions as a bridge to convey information from gene-specific regulatory proteins to the basal RNA polymerase II transcription machinery. Mediator is recruited to promoters by direct interactions with regulatory proteins and serves as a scaffold for the assembly of a functional preinitiation complex with RNA polymerase II and the general transcription factors.
Mediator of RNA polymerase II transcription subunit 27 (MED27, UniProt Q6P2C8). Component of the Mediator complex, a coactivator involved in the regulated transcription of nearly all RNA polymerase II-dependent genes. Mediator functions as a bridge to convey information from gene-specific regulatory proteins to the basal RNA polymerase II transcription machinery. Mediator is recruited to promoters by direct interactions with regulatory proteins and serves as a scaffold for the assembly of a functional preinitiation complex with RNA polymerase II and the general transcription factors.
Mediator of RNA polymerase II transcription subunit 28 (MED28, UniProt Q9H204). Component of the Mediator complex, a coactivator involved in the regulated transcription of nearly all RNA polymerase II-dependent genes. Mediator functions as a bridge to convey information from gene-specific regulatory proteins to the basal RNA polymerase II transcription machinery. Mediator is recruited to promoters by direct interactions with regulatory proteins and serves as a scaffold for the assembly of a functional preinitiation complex with RNA polymerase II and the general transcription factors. May be part of a complex containing NF2/merlin that participates in cellular signaling to the actin cytoskeleton downstream of tyrosine kinase signaling pathways.
Mediator of RNA polymerase II transcription subunit 29 (MED29, UniProt Q9NX70). Component of the Mediator complex, a coactivator involved in the regulated transcription of nearly all RNA polymerase II-dependent genes. Mediator functions as a bridge to convey information from gene-specific regulatory proteins to the basal RNA polymerase II transcription machinery. Mediator is recruited to promoters by direct interactions with regulatory proteins and serves as a scaffold for the assembly of a functional preinitiation complex with RNA polymerase II and the general transcription factors.
Mediator of RNA polymerase II transcription subunit 30 (MED30, UniProt Q96HR3). Component of the Mediator complex, a coactivator involved in the regulated transcription of nearly all RNA polymerase II-dependent genes. Mediator functions as a bridge to convey information from gene-specific regulatory proteins to the basal RNA polymerase II transcription machinery. Mediator is recruited to promoters by direct interactions with regulatory proteins and serves as a scaffold for the assembly of a functional preinitiation complex with RNA polymerase II and the general transcription factors.
Mediator of RNA polymerase II transcription subunit 31 (MED31, UniProt Q9Y3C7). Component of the Mediator complex, a coactivator involved in the regulated transcription of nearly all RNA polymerase II-dependent genes. Mediator functions as a bridge to convey information from gene-specific regulatory proteins to the basal RNA polymerase II transcription machinery. Mediator is recruited to promoters by direct interactions with regulatory proteins and serves as a scaffold for the assembly of a functional preinitiation complex with RNA polymerase II and the general transcription factors.
Mediator of RNA polymerase II transcription subunit 4 (MED4, UniProt Q9NPJ6). Component of the Mediator complex, a coactivator involved in the regulated transcription of nearly all RNA polymerase II-dependent genes. Mediator functions as a bridge to convey information from gene-specific regulatory proteins to the basal RNA polymerase II transcription machinery. Mediator is recruited to promoters by direct interactions with regulatory proteins and serves as a scaffold for the assembly of a functional preinitiation complex with RNA polymerase II and the general transcription factors.
Mediator of RNA polymerase II transcription subunit 6 (MED6, UniProt O75586). Component of the Mediator complex, a coactivator involved in the regulated transcription of nearly all RNA polymerase II-dependent genes. Mediator functions as a bridge to convey information from gene-specific regulatory proteins to the basal RNA polymerase II transcription machinery. Mediator is recruited to promoters by direct interactions with regulatory proteins and serves as a scaffold for the assembly of a functional preinitiation complex with RNA polymerase II and the general transcription factors.
Mediator of RNA polymerase II transcription subunit 7 (MED7, UniProt O43513). Component of the Mediator complex, a coactivator involved in the regulated transcription of nearly all RNA polymerase II-dependent genes. Mediator functions as a bridge to convey information from gene-specific regulatory proteins to the basal RNA polymerase II transcription machinery. Mediator is recruited to promoters by direct interactions with regulatory proteins and serves as a scaffold for the assembly of a functional preinitiation complex with RNA polymerase II and the general transcription factors.
Mediator of RNA polymerase II transcription subunit 8 (MED8, UniProt Q96G25). Component of the Mediator complex, a coactivator involved in the regulated transcription of nearly all RNA polymerase II-dependent genes. Mediator functions as a bridge to convey information from gene-specific regulatory proteins to the basal RNA polymerase II transcription machinery. Mediator is recruited to promoters by direct interactions with regulatory proteins and serves as a scaffold for the assembly of a functional preinitiation complex with RNA polymerase II and the general transcription factors. May play a role as a target recruitment subunit in E3 ubiquitin-protein ligase complexes and thus in ubiquitination and subsequent proteasomal degradation of target proteins.
Mediator of RNA polymerase II transcription subunit 9 (MED9, UniProt Q9NWA0). Component of the Mediator complex, a coactivator involved in the regulated transcription of nearly all RNA polymerase II-dependent genes. Mediator functions as a bridge to convey information from gene-specific regulatory proteins to the basal RNA polymerase II transcription machinery. Mediator is recruited to promoters by direct interactions with regulatory proteins and serves as a scaffold for the assembly of a functional preinitiation complex with RNA polymerase II and the general transcription factors.
Mediator of RNA polymerase II transcription subunit 19 (MED19, UniProt A0JLT2). Component of the Mediator complex, a coactivator involved in the regulated transcription of nearly all RNA polymerase II-dependent genes. Mediator functions as a bridge to convey information from gene-specific regulatory proteins to the basal RNA polymerase II transcription machinery. Mediator is recruited to promoters by direct interactions with regulatory proteins and serves as a scaffold for the assembly of a functional preinitiation complex with RNA polymerase II and the general transcription factors.